LINC01397 (Homo sapiens): relations recorded in Comparative Toxicogenomics Database

LINC01397 is affected by gold molecular entity [PMID 34973136].